tnf/stress related signaling

Organism: Homo sapiens
Source: BioCarta (as imported by the Pathway Interaction Database) stresspathway

Steps (the source gives no order; links and order are inferred where one step's product is used by another):

(1) Complex assembly
Inputs: TNF R1/SODD + TNF-alpha [extracellular region]
Outputs: TNF-alpha/TNF R1/SODD
Where:
  TNF R1/SODD = complex of SODD (BAG4), TNF receptor superfamily member 1A (TNFRSF1A)
  TNF-alpha/TNF R1/SODD = complex of TNF-alpha, SODD (BAG4), TNF receptor superfamily member 1A (TNFRSF1A)
Leads to: step 2

(2) Complex assembly
Inputs: TNF-alpha/TNF R1/SODD + RIP (RIPK1) + TRADD + Caspase 2 (CASP2) + TRAF2 + I-TRAF (TANK)
Outputs: SODD (BAG4) + TNF-alpha/TNF R1/TRADD/RIP/RAIDD/TRAF2/TANK/Caspase 2
Where:
  TNF-alpha/TNF R1/TRADD/RIP/RAIDD/TRAF2/TANK/Caspase 2 = complex of TRADD, Caspase 2 (CASP2), RAIDD (CRADD), I-TRAF (TANK), TNF-alpha, RIP (RIPK1), TNF receptor superfamily member 1A (TNFRSF1A), TRAF2
Leads to: step 3, step 12

(3)
Inputs: MAP4K2
Outputs: MAP4K2 {active}
Catalysed by: TNF-alpha/TNF R1/TRADD/RIP/RAIDD/TRAF2/TANK/Caspase 2
Leads to: step 4

(4)
Inputs: MEKK1 (MAP3K1)
Outputs: MEKK1 (MAP3K1) {active}
Catalysed by: MAP4K2 {active}
Leads to: step 5, step 8, step 11

(5)
Inputs: MEK3/MEK6
Outputs: MEK3/MEK6 {active}
Catalysed by: MEKK1 (MAP3K1) {active}
Where:
  MEK3/MEK6 = any of MEK3 (MAP2K3), MEK6 (MAP2K6)
  MEK3/MEK6 {active} = any of MEK3 (MAP2K3), MEK6 (MAP2K6)
Leads to: step 6

(6)
Inputs: p38 (MAPK14)
Outputs: p38 (MAPK14) {active}
Catalysed by: MEK3/MEK6 {active}
Leads to: step 7

(7)
Inputs: ATF1
Outputs: ATF1 {active}
Catalysed by: p38 (MAPK14) {active}

(8)
Inputs: MKK7/MEK4
Outputs: MKK7/MEK4 {active}
Catalysed by: MEKK1 (MAP3K1) {active}
Where:
  MKK7/MEK4 = any of MKK7 (MAP2K7), MKK4 (MAP2K4)
  MKK7/MEK4 {active} = any of MKK7 (MAP2K7), MKK4 (MAP2K4)
Leads to: step 9

(9)
Inputs: JNK (MAPK8)
Outputs: JNK (MAPK8) {active}
Catalysed by: MKK7/MEK4 {active}
Leads to: step 10

(10)
Inputs: c-JUN
Outputs: c-JUN {active}
Catalysed by: JNK (MAPK8) {active}

(11)
Inputs: IKK2/IKK3/IKK1
Outputs: IKK2/IKK3/IKK1 {active}
Catalysed by: MEKK1 (MAP3K1) {active}
Where:
  IKK2/IKK3/IKK1 = complex of IKK-beta (IKBKB), IKK-alpha (CHUK), IKK3 (IKBKG)
  IKK2/IKK3/IKK1 {active} = complex of IKK-beta (IKBKB), IKK-alpha (CHUK), IKK3 (IKBKG)

(12)
Inputs: NIK (MAP4K4)
Outputs: NIK (MAP4K4) {active}
Catalysed by: TNF-alpha/TNF R1/TRADD/RIP/RAIDD/TRAF2/TANK/Caspase 2
Leads to: step 13

(13)
Inputs: IKK2/IKK3/IKK1
Outputs: IKK2/IKK3/IKK1 {active}
Catalysed by: NIK (MAP4K4) {active}

Genes (23): ATF1, BAG4, CASP2, CHUK, CRADD, IKBKB, IKBKG, JUN, MAP2K3, MAP2K4, MAP2K6, MAP2K7, MAP3K1, MAP4K2, MAP4K4, MAPK14, MAPK8, RIPK1, TANK, TNF, TNFRSF1A, TRADD, TRAF2